MNXR169078: 1,2-beta-oligoglucan phosphorylase

Reaction: [(1->2)-beta-D-glucosyl](n) + phosphate = [(1->2)-beta-D-glucosyl](n-1) + alpha-D-glucose 1-phosphate
Not balanced or not checked.
Compounds:
- [(1->2)-beta-D-glucosyl](n) (MNXM1088801; rheaP:11881)
- phosphate (MNXM9; chebi:43474), HO4P, charge -2, SMILES [H]OP(=O)([O-])[O-]
- [(1->2)-beta-D-glucosyl](n-1) (MNXM1088802; rheaP:11882)
- alpha-D-glucose 1-phosphate (MNXM1364214; chebi:58601), C6H11O9P, charge -2, SMILES O=P([O-])([O-])O[C@H]1O[C@H](CO)[C@@H](O)[C@H](O)[C@H]1O
EC numbers: 2.4.1.333 (1,2-beta-oligoglucan phosphorylase)

The same reaction in each source database:
- Rhea 47684: [(1->2)-beta-D-glucosyl](n) + phosphate = [(1->2)-beta-D-glucosyl](n-1) + alpha-D-glucose 1-phosphate
